Reaction: 2-oxoglutarate + decyl sulfate + O2 = CO2 + H(+) + succinate + sulfate + decanal
Mass and charge balanced.
Compounds:
- 2-oxoglutarate (MNXM1368744; chebi:16810), C5H4O5, charge -2, SMILES O=C([O-])CCC(=O)C(=O)[O-]
- decyl sulfate (MNXM155113; chebi:83020), C10H21O4S, charge -1, SMILES CCCCCCCCCCOS(=O)(=O)[O-]
- O2 (MNXM735438; chebi:15379), O2, charge 0, SMILES O=O
- CO2 (MNXM13; chebi:16526), CO2, charge 0, SMILES O=C=O
- H(+) (MNXM1; mnx:PROTON), H, charge 1, SMILES [H+]
- succinate (MNXM25; chebi:30031), C4H4O4, charge -2, SMILES O=C([O-])CCC(=O)[O-]
- sulfate (MNXM58; chebi:16189), O4S, charge -2, SMILES O=S(=O)([O-])[O-]
- decanal (MNXM7260; chebi:31457), C10H20O, charge 0, SMILES CCCCCCCCCC=O

The same reaction in each source database:
- MetaCyc: decyl sulfate + dioxygen + 2-oxoglutarate => decanal + succinate + CO2 + sulfate + H+
- Rhea: decyl sulfate + 2-oxoglutarate + O2 = decanal + sulfate + succinate + CO2 + H(+)

Names: alkyl sulfatase
EC numbers: 1.14.11.77 (alkyl sulfatase)
Source identifiers: MetaCyc RXN-20187, Rhea 65744
MetaNetX MNXR164647
